PABPN1L: pathway-derived functional interactions
Reactome functional interaction network. Organism: Homo sapiens.

- PABPN1L is functionally linked, without direction, to [same complex, shared input] BTG4, CNOT1, CNOT10, CNOT11, CNOT2, CNOT3, CNOT4, CNOT6, CNOT6L, CNOT7, CNOT9, EIF4A1, EIF4A2, EIF4A3, EIF4B, EIF4E, EIF4G1, PABPC1, PAIP1, TNKS1BP1.